Organism: Cellvibrio japonicus (strain Ueda107) (Pseudomonas fluorescens subsp. cellulosa)

Sub-pathway: S-adenosyl-L-methionine from L-methionine
Step 1 of 1: S-adenosylmethionine synthase, gene metK (CJA_0207), UniProt B3PGF2, EC 2.5.1.6
  L-methionine + ATP + H2O = S-adenosyl-L-methionine + phosphate + diphosphate [RHEA:21080]
  Cofactors: Mg(2+), K(+)
  Location: Cytoplasm
  Function: Catalyzes the formation of S-adenosylmethionine (AdoMet) from methionine and ATP. The overall synthetic reaction is composed of two sequential steps, AdoMet formation and the subsequent tripolyphosphate hydrolysis which occurs prior to release of AdoMet from the enzyme.
  Evidence for the pathway: by sequence model

Pathway: S-adenosyl-L-methionine biosynthesis (amino-acid biosynthesis) in Cellvibrio japonicus (strain Ueda107) (Pseudomonas fluorescens subsp. cellulosa).
